Oxidative stress-Chronic stress cycle of aging
The ASK1-Signalosome regulates p38 MAPK activity in response to levels of endogenous oxidative stress in the Klotho mouse models of aging. C-C Hsieh, et al. Aging (Albany NY). 2010 Sep;2(9):597-611. PMC2984608, F7

Integration of the Role of the ASK1-Signalosome in ROS-Mediated Regulation of the p38 MAPK Pathway and Physiological Characteristics of Aging. [] ROS generated by mitochondrial dysfunction; [] the ASK1-signalosome responds to changes in levels of oxidative stress (ROS); [] (SH)2Trx complexes with ASK1 to form (SH)2Trx-ASK1 complex, a component of the inASK1-signalosome; [] the (SH)2Trx-ASK1 complex (inASK1-siganlosome) inhibits p38 MAPK activity; (5 → 7) inhibition of p38 MAPK activity attenuates stress response gene expression and favors expression of longevity assurance genes. This is the predominating pathway of the long-lived Klotho overexpressing, Snell and Ames mice that favors resistance to oxidative stress. [] Klotho ablation causes increased endogenous ROS, dissociation of the (SH)2Trx-ASK1 complex to form the actASK1-signalosome. [] ASK1 activates the p38 MAPK pathway and [] p38 targeted genes that promote aging. (8 → 12) This is the predominant pathway of Klotho (-/-) that promotes accelerated aging and sensitivity to oxidative stress; [] The activation and nuclear localization of Nrf2 in the Klotho overexpressing mice and decreased Nrf2 activity in Klotho(-/-).
